L-tryptophan biosynthesis in Methanococcus voltae

Class: Amino-acid biosynthesis

Sub-pathway: L-tryptophan from chorismate
Step 3 of 5: N-(5'-phosphoribosyl)anthranilate isomerase, gene trpF, UniProt P14718, EC 5.3.1.24
  N-(5-phospho-beta-D-ribosyl)anthranilate = 1-(2-carboxyphenylamino)-1-deoxy-D-ribulose 5-phosphate [RHEA:21540]
Step 5 of 5: Tryptophan synthase alpha chain, gene trpA, UniProt P14637, EC 4.2.1.20
  (1S,2R)-1-C-(indol-3-yl)glycerol 3-phosphate + L-serine = D-glyceraldehyde 3-phosphate + L-tryptophan + H2O [RHEA:10532]
  Function: The alpha subunit is responsible for the aldol cleavage of indoleglycerol phosphate to indole and glyceraldehyde 3-phosphate.
  Evidence for the pathway: by sequence model
Step 5 of 5: Tryptophan synthase beta chain, gene trpB, UniProt P14638, EC 4.2.1.20
  (1S,2R)-1-C-(indol-3-yl)glycerol 3-phosphate + L-serine = D-glyceraldehyde 3-phosphate + L-tryptophan + H2O [RHEA:10532]
  Cofactors: pyridoxal 5'-phosphate
  Function: The beta subunit is responsible for the synthesis of L-tryptophan from indole and L-serine.
